ache (ZFIN:ZDB-GENE-010906-1)
Organism: Danio rerio
Type: Gene Ontology causal activity model

Annotated activities:
- ache has acetylcholinesterase activity [PMID 11016933]
- ache acts causally upstream of or within response to glucose [PMID 25157430]
- ache acts causally upstream of or within neuromuscular junction development [PMID 11753420]
- ache acts causally upstream of or within neuron development [PMID 11753420]
- ache acts causally upstream of or within cellular response to methanol [PMID 16806813]
- ache acts causally upstream of or within regulation of synapse structure or activity [PMID 15136152]
- ache acts causally upstream of or within response to ethanol [PMID 17888594]
- ache acts causally upstream of or within acetylcholine catabolic process [PMID 11016933]
- ache acts causally upstream of or within myofibril assembly [PMID 11753420]
- ache acts causally upstream of or within response to amphetamine [PMID 16470869]